Sema6b (MGI:MGI:1202889)
Organism: Mus musculus
Type: Gene Ontology causal activity model

Annotated activities:
- Sema6b has semaphorin receptor binding; input Plxna4 [physical interaction: PMID 15814794]